Ligand: Lk
Organism: Drosophila melanogaster
Protein name: Leucokinin

Receptors in cell-cell communication lists:
- Lkr: listed by FlyPhoneDB, FlyPhoneDB2; other; high rank; annotation